The H+- or Na+-translocating F-type, V-type and A-type ATPase (F-ATPase) Superfamily (TC 3.A.2) (part 1 of 3)
============================================================

Transporter Classification Database family. Class 3: Primary Active Transporters; subclass 3.A: P-P-bond-hydrolysis-driven transporters. 30 transport systems.

3.A.2.1.1  H+-translocating F-type ATPase. Interaction with monomeric subunit c drives insertion of ATP synthase subunit a into the membrane and primes a-c complex formation (Pierson et al. 2011). The loop-regions in subunits a and c that are implicated in H+ transport likely interact in a single structural domain which then functions in gating H+ release to the cytoplasm (Steed et al. 2014). Three different states that relate to rotation of the enzyme have been observed, with the central stalk's epsilon subunit in an extended autoinhibitory conformation in all three states (Sobti et al. 2016). The Fo motor consists of seven transmembrane helices and a decameric c-ring, and invaginations on either side of the membrane indicate the entry and exit channels for protons. The proton translocating subunit contains near parallel helices inclined by ~30 degrees to the membrane, a feature corresponding to rotary ATPases. This rotary ATPase subtype, the peripheral stalk, is resolved over the entire length of the complex, revealing the F1 attachment points and a coiled-coil that bifurcates toward the membrane with its helices separating to embrace subunit a from two sides (Sobti et al. 2016). Reversible beta/epsilon (stator/rotor) interactions may block rotation and thereby inhibit catalysis (Bulygin et al. 2004). Current views on unidirectional catalysis by the F1·Fo ATP synthase/ATPase have been reviewed (Zharova et al. 2023). Hypermucoviscosity is a hallmark of hypervirulent Klebsiella pneumoniae, and OmpR regulates its energy status, via the F-type ATPase of this organism; this influences hypermucoviscosity (Wang et al. 2023).
Example: F-type ATPase of E. coli [Bacteria; eukaryotic mitochondria and chloroplast]
Substrates: hydron
Proteins: atpC (P0A6E6) - ATP synthase epsilon chain - Escherichia coli (strain K12) - Cell inner membrane / Peripheral membrane protein; atpB (P0AB98) - ATP synthase subunit a - Escherichia coli (strain K12) - 6 TMS - Cell inner membrane / Multi-pass membrane protein; atpF (P0ABA0) - ATP synthase subunit b - Escherichia coli (strain K12) - 1 TMS - Cell inner membrane / Single-pass membrane protein; atpH (P0ABA4) - ATP synthase subunit delta - Escherichia coli (strain K12) - Cell inner membrane / Peripheral membrane protein; atpG (P0ABA6) - ATP synthase gamma chain - Escherichia coli (strain K12) - Cell inner membrane / Peripheral membrane protein; atpA (P0ABB0) - ATP synthase subunit alpha - Escherichia coli (strain K12) - Cell inner membrane / Peripheral membrane protein; atpD (P0ABB4) - ATP synthase subunit beta - Escherichia coli (strain K12) - 1 TMS - Cell inner membrane / Peripheral membrane protein; atpE (P68699) - ATP synthase subunit c - Escherichia coli (strain K12) - 2 TMS - Cell inner membrane / Multi-pass membrane protein
Structures: 1B9U, 1L2P, 2KHK, 1D8S, 1C17, 1AQT, 1BSH, 1BSN, 1FS0, 1QO1, 1A91, 1ATY, 1C0V, 1C99, 1IJP, 1J7F, 1L6T, 1ABV, 2A7U, 3OAA, 4UTQ, 5T4O, 5T4P, 5T4Q, 6OQR, 6OQS, 6OQT, 6OQU, 6OQV, 6OQW, 6PQV, 6WNQ, 6WNR, 6VWK
PMIDs: 6395859, 6272190, 6277311, 6278247, 6301339, 2861200, 7686882, 9278503, 16738553, 6458296, 1682301, 16079137, 10336456, 6272228, 6277310, 2868922, 9298646, 2903146, 10570135, 2874137, 6325392, 6318052, 2874136, 2536742, 1829729, 2162353, 2137094, 8706824, 9632683, 15919996, 10580496, 6285901, 6272217, 9868784, 7583669, 9756905, 9331422, 2889623, 1832155, 6266400, 6193778, 6446460, 6309138, 11320246, 1385726, 7849023, 9636021, 9237612, 7508444, 2138624, 9164460
Pfam: PF00430, PF00006, PF00306, PF09378, PF00119, PF00401, PF02823, PF02874, PF00137, PF00231, PF00213

3.A.2.1.2  Na+-translocating F-type ATPase/ATP synthase of 8 subunits. The Fo-a subunit plays a role in Na+ transport. It forms half channels that allow Na+ to enter and leave the buried carboxyl group on the Fo-c subunits. The essential Arg residue, R226, which faces the carboxyl group of Fo-c subunits in the middle of transmembrane helix 5 of the Fo-a subunit, separates the cytoplasmic side and periplasmic half-channels (Mitome et al. 2017). Residues that contribute to the integrity of the Na+ half channels have been identified; both half channels are present in the Fo-a subunit (Mitome et al. 2017).
Example: F-type ATPase of Propionigenium modestum [Bacteria]
Substrates: sodium(1+)
Proteins: atpB (P21903) - ATP synthase subunit a, sodium ion specific - Propionigenium modestum - 6 TMS - Cell membrane / Multi-pass membrane protein; atpF (P21904) - ATP synthase subunit b, sodium ion specific - Propionigenium modestum - 1 TMS - Cell inner membrane / Single-pass membrane protein; atpE (P21905) - ATP synthase subunit c, sodium ion specific - Propionigenium modestum - 2 TMS - Cell membrane / Multi-pass membrane protein; atpA (P29706) - ATP synthase subunit alpha, sodium ion specific - Propionigenium modestum - Cell membrane / Peripheral membrane protein; atpD (P29707) - ATP synthase subunit beta, sodium ion specific - Propionigenium modestum - 1 TMS - Cell membrane / Peripheral membrane protein; atpH (P29708) - ATP synthase subunit delta, sodium ion specific - Propionigenium modestum - Cell inner membrane / Peripheral membrane protein; atpC (P29709) - ATP synthase epsilon chain, sodium ion specific - Propionigenium modestum - Cell inner membrane / Peripheral membrane protein; atpG (P29710) - ATP synthase gamma chain, sodium ion specific - Propionigenium modestum - Cell inner membrane / Peripheral membrane protein
Structures: 1yce
PMIDs: 2174545, 1386022, 2170948, 8422943, 7556212, 1533602, 2146118
Pfam: PF00430, PF00006, PF00306, PF02874, PF00119, PF00401, PF02823, PF00137, PF00231, PF00213

3.A.2.1.3  H+-translocating F-type ATPase. Evidence of the proximity of ATP synthase subunit 6 is in proximity to the membrane in the supramolecular form (Velours et al., 2011). The structure of the intact monomeric ATP synthase from the fungus, Pichia angusta, has been solved by electron cryo-microscopy (Vinothkumar et al. 2016). The Mg2+ and Ca2+-dependent enzymes are both active, but exhibit quite different behaviors (Nesci et al. 2017). Dimerization is necessary to create the inner membrane folds (cristae) characteristic of mitochondria. Using cryo-electron microscopy, Guo et al. 2017 determined the structure of the dimeric FO complex from Saccharomyces cerevisiae at a resolution of 3.6 angstroms. The structure clarifies how the protons travel through the complex, how the complex dimerizes, and how the dimers bend the membrane to produce cristae. The crystal structure of the c-subunit ring with bound oligomycin revealed the inhibitor docked on the outer face of the proton-binding sites, deep in the transmembrane region (Zhou and Faraldo-Gómez 2018). A high resolution (3.7 Å) structure of the entire monomeric ATPase has been solved by cryo EM, suggesting how it is inhibited by oligomycin (Srivastava et al. 2018). Absence of the e and g subunits decreases conductance of the F-ATP synthase channel about tenfold. Ablation of the first TMS of subunit b, which creates a distinct lateral domain with e and g, further affected channel activity. Thus, F-ATP synthase e, g and b subunits create a domain within the membrane that is critical for the generation of the high-conductance channel that is a prime candidate for formation of the permeability transition pore (PTP). Subunits e and g are only present in eukaryotes and may have evolved to confer this novel function to F-ATP synthases (Carraro et al. 2018). The translation rate of all yeast mitochondrial mRNAs, including all F-type ATPase subunits has been studied (Chicherin et al. 2021). Attenuated ADP-inhibition of F0F1 ATPase mitigates manifestations of mitochondrial dysfunction in yeast (Lapashina et al. 2022).
Example: Subunits ATP6; ATP8; ATP9; ATP1; ATP3; ATP16; ATP5; ATP2; ATP7; ATP14; ATP4; ATP15 [Yeast, F-type ATPase of Saccharomyces cerevisiae]
Substrates: hydron
Proteins: ATP2 (P00830) - ATP synthase subunit beta, mitochondrial - Saccharomyces cerevisiae (strain ATCC 204508 / S288c) (Baker's yeast) - Mitochondrion; ATP6 (P00854) - ATP synthase subunit a - Saccharomyces cerevisiae (strain ATCC 204508 / S288c) (Baker's yeast) - 7 TMS - Mitochondrion inner membrane / Multi-pass membrane protein; ATP8 (P00856) - ATP synthase protein 8 - Saccharomyces cerevisiae (strain ATCC 204508 / S288c) (Baker's yeast) - 1 TMS; ATP4 (P05626) - ATP synthase subunit 4, mitochondrial - Saccharomyces cerevisiae (strain ATCC 204508 / S288c) (Baker's yeast) - 2 TMS - Mitochondrion; ATP1 (P07251) - ATP synthase subunit alpha, mitochondrial - Saccharomyces cerevisiae (strain ATCC 204508 / S288c) (Baker's yeast) - Mitochondrion inner membrane; ATP5 (P09457) - ATP synthase subunit 5, mitochondrial - Saccharomyces cerevisiae (strain ATCC 204508 / S288c) (Baker's yeast) - Mitochondrion; ATP15 (P21306) - ATP synthase subunit epsilon, mitochondrial - Saccharomyces cerevisiae (strain ATCC 204508 / S288c) (Baker's yeast) - Mitochondrion; ATP7 (P30902) - ATP synthase subunit d, mitochondrial - Saccharomyces cerevisiae (strain ATCC 204508 / S288c) (Baker's yeast); ATP3 (P38077) - ATP synthase subunit gamma, mitochondrial - Saccharomyces cerevisiae (strain ATCC 204508 / S288c) (Baker's yeast) - Mitochondrion / Peripheral membrane protein; OLI1 (P61829) - ATP synthase subunit 9, mitochondrial - Saccharomyces cerevisiae (strain ATCC 204508 / S288c) (Baker's yeast) - 2 TMS - Mitochondrion membrane / Multi-pass membrane protein; ATP16 (Q12165) - ATP synthase subunit delta, mitochondrial - Saccharomyces cerevisiae (strain ATCC 204508 / S288c) (Baker's yeast); ATP14 (Q12349) - ATP synthase subunit H, mitochondrial - Saccharomyces cerevisiae (strain ATCC 204508 / S288c) (Baker's yeast)
Structures: 2HLD, 3FKS, 2WPD, 2XOK, 3OE7, 3OEE, 3OEH, 3OFN, 3ZIA, 3ZRY, 4B2Q, 3U2F, 3U2Y, 3U32, 3UD0, 4F4S, 5BPS, 5BQ6, 5BQA, 5BQJ, 6B8H, 6CP3, 6CP6, 6B2Z, 6CP5, 6CP7, 6WTD
PMIDs: 8416924, 9169875, 17322287, 1985960, 14562106, 17761666, 2892678, 2553130, 2883007, 1832157, 8154185, 8196765, 8702761, 9169871, 2866186, 8900121, 8641269, 2138017, 6225776, 8935650, 10576729, 2971156, 2146269, 9169867, 8026496, 7929329, 7498726, 12898710, 7813418, 17082766, 19233840, 2876995, 7502586, 11502169, 6446405, 2950378, 9872396, 2894987, 6223276, 6387398, 156363, 155696, 2860638
Pfam: PF04627, PF05405, PF10775, PF00006, PF00306, PF02874, PF00213, PF02823, PF00231, PF00119, PF05933, PF00137

3.A.2.1.4  The F-type ATPase of the ciliate, Tetrahymena thermophila (strain SB210). The eight established or putative ATPase subunits are provided. These are distantly related to subunits of other studied F-type ATPases (Balabaskaran Nina et al., 2010).Other associated proteins/subunits are presented by Balabaskaran Nina et al. (2010).
Example: F-type ATPase of Tetrahymena thermophila strain SB210. (1) F0 subunit 9 (subunit c) (76aas; 2 TMSs) (Q951A5) (2) F1 %u03B4-subunit (OSCP) (219aas; 0 TMSs) (I7MMI7) (3) F1 γ-subunit (299aas; 0 TMSs) (Q22Z05) (4) F1 α-subunit (546aas; 0 TMSs) (Q24HY8) (5) F1 β-subunit (497aas; 0 TMSs) (I7LZV1) (6) hypothetical protein/putative F1 %u03B4 subunit (158aas; 0 TMSs) (Q22ZH1) (7) hypothetical protein/putative F0 d subunit (234aas; 0 TMSs) (Q239R1) (8) Ymf66/putative ATP synthase subunit a-like protein (446aas; 8 TMSs) (Q951C1) [Alveolata]
Substrates: hydron
Proteins: atp9 (Q951A5) - ATP synthase F0 subunit 9 - Tetrahymena thermophila - 2 TMS; I7MMI7 - ATP synthase F1, delta subunit family protein - Tetrahymena thermophila (strain SB210); Q22Z05 - ATP synthase gamma chain - Tetrahymena thermophila (strain SB210); Q24HY8 - ATP synthase subunit alpha - Tetrahymena thermophila (strain SB210); I7LZV1 - ATP synthase subunit beta - Tetrahymena thermophila (strain SB210) - 1 TMS; Q22ZH1 - Putative uncharacterized protein - Tetrahymena thermophila (strain SB210); Q239R1 - Putative uncharacterized protein - Tetrahymena thermophila (strain SB210); ymf66 (Q951C1) - Ymf66 - Tetrahymena thermophila - 7 TMS

3.A.2.1.5  The Na+-F1F0 ATP synthase. Has a hybrid rotor with 9 copies of an F0-like c-subunit with 1 ion binding site/2TMSs and 1 copy of a V0-like C1-subunit (with 1 ion binding site/4TMSs). The AtpI Mg2+ channel protein (TC# 1.A.77.10.4) is required for assembly of the hybrid rotor (Brandt et al. 2013).
Example: F1F0-ATP synthase of Acetobacterium woodii subunit size gene acc# (#aas) c2 82 atpE2 (Q59166) atpE3 c1 182 atpE1 (Q9RMB5) α 502 atpA (P50000) a 220 atpB (Q9RMB6) δ 180 atpH (Q9RMB3) b 184 atpF (Q9RMB4) ε 133 atpC (P50009) β 466 atpD (P50002) γ 302 atpG (P50005) [Firmicutes]
Substrates: sodium(1+)
Proteins: Q59166 - F1FO ATPase c2 subunit - Acetobacterium woodii - 2 TMS; atpA (P50000) - ATP synthase subunit alpha, sodium ion specific - Acetobacterium woodii (strain ATCC 29683 / DSM 1030 / JCM 2381 / KCTC 1655 / WB1); Q9RMB6 - ATP synthase subunit a - Acetobacterium woodii - 6 TMS; Q9RMB3 - ATP synthase subunit delta - Acetobacterium woodii; Q9RMB4 - ATP synthase subunit b - Acetobacterium woodii - 1 TMS; atpC (P50009) - ATP synthase epsilon chain, sodium ion specific - Acetobacterium woodii (strain ATCC 29683 / DSM 1030 / JCM 2381 / KCTC 1655 / WB1) - 1 TMS - Cell membrane / Peripheral membrane protein; atpD (P50002) - ATP synthase subunit beta, sodium ion specific - Acetobacterium woodii (strain ATCC 29683 / DSM 1030 / JCM 2381 / KCTC 1655 / WB1) - Cell membrane / Peripheral membrane protein; atpG (P50005) - ATP synthase gamma chain, sodium ion specific - Acetobacterium woodii (strain ATCC 29683 / DSM 1030 / JCM 2381 / KCTC 1655 / WB1); Q9RMB5 - F1FO ATPase c1 subunit - Acetobacterium woodii - 4 TMS

3.A.2.1.6  F-type ATPase, AtpA-H
Example: F-type ATPase of Parachlamydia acanthamoeba AtpA, alpha, 504 aas AtpB, a, 252 aas AtpC, epsilon, 83 aas AtpD, beta, 469 aas AtpE, c, 77 aas AtpF, b, 161 aas AtpG, gamma, 286 aas AtpH, delta, 183 aas [Chlamydiae]
Substrates: sodium(1+), hydron
Proteins: F8L1Z7 - ATP synthase subunit a - Parachlamydia acanthamoebae (strain UV7) - 6 TMS - Membrane / Multi-pass membrane protein; F8L1Z5 - ATP synthase subunit b - Parachlamydia acanthamoebae (strain UV7) - 1 TMS - Cell inner membrane / Single-pass membrane protein; F8L1Z6 - ATP synthase subunit c - Parachlamydia acanthamoebae (strain UV7) - 2 TMS; F8L1Z3 - ATP synthase subunit alpha - Parachlamydia acanthamoebae (strain UV7); F8L1Z1 - ATP synthase subunit beta - Parachlamydia acanthamoebae (strain UV7) - Cell inner membrane / Peripheral membrane protein; F8L1Z2 - ATP synthase gamma chain - Parachlamydia acanthamoebae (strain UV7); F8L1Z4 - ATP synthase subunit delta - Parachlamydia acanthamoebae (strain UV7) - Cell inner membrane / Peripheral membrane protein; F8L1Z0 - ATP synthase epsilon chain - Parachlamydia acanthamoebae (strain UV7)

3.A.2.1.7  F-type ATPase. The enzyme can synthesize but not hydrolyze ATP due to the presence of the zeta inhibitor. The crystal structure is known (Morales-Rios et al. 2015). The complex that was crystallized contains the nine core proteins of the complete F-ATPase complex plus the zeta inhibitor protein. The formation of crystals depended upon the presence of bound bacterial cardiolipin and phospholipid molecules; when they were removed, the complex failed to crystallize.
Example: F-type ATPase of Paracoccus denitrificans
Substrates: hydron
Proteins: atpA (A1B8N8) - ATP synthase subunit alpha - Paracoccus denitrificans (strain Pd 1222); atpD (A1B8P0) - ATP synthase subunit beta - Paracoccus denitrificans (strain Pd 1222) - Cell inner membrane / Peripheral membrane protein; atpG (A1B8N9) - ATP synthase gamma chain - Paracoccus denitrificans (strain Pd 1222); atpH (A1B8N7) - ATP synthase subunit delta - Paracoccus denitrificans (strain Pd 1222); atpC (A1B8P1) - ATP synthase epsilon chain - Paracoccus denitrificans (strain Pd 1222) - Cell inner membrane / Peripheral membrane protein; atpB (A1B619) - ATP synthase subunit a - Paracoccus denitrificans (strain Pd 1222) - 7 TMS; atpF (A1B616) - ATP synthase subunit b - Paracoccus denitrificans (strain Pd 1222) - 2 TMS; A1B618 - ATP synthase F0 subcomplex C subunit - Paracoccus denitrificans (strain Pd 1222) - 2 TMS; A1B617 - ATP synthase subunit b - Paracoccus denitrificans (strain Pd 1222) - 1 TMS
Structures: 5DN6, 5CDF

3.A.2.1.8  
Substrates: sodium(1+)

3.A.2.1.9  Sodium (Na+)-pumping F-type ATPase. ATPase activity is stimulated by Na+ (Wiangnon et al. 2007), and Na+ transport in liposomes has been demostrated (Soontharapirakkul and Incharoensakdi 2010). The enzyme appears to play a role in salt tolerance (Soontharapirakkul et al. 2011). This halotolerant cyanobacterium has both a Na+- and a H+-pumping ATPase (see TC# 3.A.2.1.10). The sequence of the δ-subunit was not available at the time of entry. The phototroph-specific beta-hairpin structure of the gamma subunit of FoF1-ATP synthase is important for efficient ATP synthesis in cyanobacteria (Kondo et al. 2021). ATP is an inhibitor of the F0F1-ATP synthase to arrest ATP hydrolysis during low-energy conditions in cyanobacteria (Song et al. 2022).
Example: Na+-ATPase of Aphanotheca halophytica Subunit α, 514 aas β, 470 aas γ, 303 aas δ, sequence not available ε, 128 aas a, 232 aas b, 256 aas c, 96 aa
Proteins: BAK19931 - BAK19931.1 ApNa+ATPase beta subunit - Aphanothece halophytica - 1 TMS; BAK19938 - BAK19938.1 ApNa+ATPase alpha subunit - Aphanothece halophytica; BAK19939 - BAK19939.1 ApNa+ATPase gamma subunit - Aphanothece halophytica; BAK19932 - BAK19932.1 ApNa+ATPase epsilon subunit - Aphanothece halophytica; BAK19935 - BAK19935.1 ApNa+ATPase a subunit - Aphanothece halophytica - 5 TMS; BAK19937 - BAK19937.1 ApNa+ATPase b subunit - Aphanothece halophytica - 1 TMS; BAK19936 - BAK19936.1 ApNa+ATPase c subunit - Aphanothece halophytica - 2 TMS; BAK19933 - BAK19933.1 ApNa+ATPase I subunit - Aphanothece halophytica - 2 TMS; BAK19934 - BAK19934.1 ApNa+ATPase hypothetical protein - Aphanothece halophytica - 2 TMS

3.A.2.1.10  H+-transporting F-type ATPase (Soontharapirakkul et al. 2011). This halotolerant cyanobacterium has two F-type ATPases, one pumping H+, and one pumping Na+ (see TC# 3.A.2.1.9).
Example: Na+-ATPase of Aphanotheca halophytica Subunit: α, 505 aas β, 484 aas γ, 317 aas δ, 187 aas ε, 138 aas a, 257 aas b, 256 aas b', 182 aas c, 81 aas
Proteins: BAK19948 - BAK19948.1 ApH+ATPase beta subunit - Aphanothece halophytica - 1 TMS; BAK19946 - BAK19946.1 ApH+ATPase alpha subunit - Aphanothece halophytica; BAK19947 - BAK19947.1 ApH+ATPase gamma subunit - Aphanothece halophytica; BAK19945 - BAK19945.1 ApH+ATPase delta subunit - Aphanothece halophytica; BAK19949 - BAK19949.1 ApH+ATPase epsilon subunit - Aphanothece halophytica; BAK19941 - BAK19941.1 ApH+ATPase a subunit - Aphanothece halophytica - 5 TMS; BAK19943 - BAK19943.1 ApH+ATPase b subunit - Aphanothece halophytica - 1 TMS; BAK19942 - BAK19942.1 ApH+ATPase c subunit - Aphanothece halophytica - 2 TMS

3.A.2.1.11  F-type ATP synthase of 8 subunits common to other ATPases, and 9 subunits unique to the Chlorophyta. Near neighbor interactions of the membrane subunits have been measured (Sánchez-Vásquez et al. 2017). The spinich enzyme has been solved at 3.4 Å resolution by cryoEM (Hahn et al. 2018). The protein has 26 protein subunits, 17 of them membrane embedded. Its c-ring has 14 c subunits. Hahn et al. 2018 observed 3 chloroplast F1F0 conformations with the central rotor stalled in different positions, and ring rotation seemed to be divided into 3 unequal stteps. The stoichiometrically mismatched c-ring of F0s (composed of 8 to 17 c-subunits) and the 3-fold symmetric F1 head are flexibly coupled (Murphy et al. 2019). Based on cryo EM 2.7 Å resolution structures, 13 rotary states suggest a mechanism of the rotational movement, and the functions of novel subunits are proposed (Murphy et al. 2019). The chloroplast ATP synthase (CF1Fo) contains a feature specific to the green lineage: a gamma-subunit redox domain that contains a cysteine couple which interacts with the torque-transmitting betaDELSEED-loop. This thiol modulation equips CF1Fo with an important environmental fine-tuning mechanism. In vitro, disulfide formation in the gamma-redox domain slows down the activity of CF1Fo at low transmembrane electrochemical proton gradient. ATP synthase regulation by the proton motive force (pmf) and thiol modulation occur in Arabidopsis leaves (Buchert et al. 2021). The proton gradient across the chloroplast thylakoid membrane governs the redox regulatory function of the ATP synthase (Sekiguchi et al. 2024). The ATP synthase is a key factor in forming a transmembrane proton loop, thereby maintaining an apropriate steady-state ΔΨm to meet variable environmental conditions (Lyu and Zuo 2024).
Example: F-type ATP synthase of Polytomella sp. Pringsheim 198.80 (Subunits b and ε are not available, and several of the Asa subunits are partial. subunit α, 562 aas (A0ZW40) subunit β, 574 aas (A0ZW41) subunit γ, 317 aas (Q4LDE7) subunit δ, 199 aas (D7P7X6) subunit ε, not available subunit a (OSCP)229 aas, 6 TMSs subunit b (not available) subunit c, 127 aas, 2 TMSs subunit ASA1, 918 aas, 0 TMSs (Q85JD5) subunit ASA2, 383 aas, 0 TMSs (D7P6B9) subunit ASA3, 167 aas, 0 TMSs (D7P8N0) subunit ASA4, 294 aas, 0 TMSs (D7NIZ2) subunit ASA5, 123 aas and 0 TMSs (CBM40331.1) subunit ASA6, 151 aas and 1 TMS (D7P897) subunit ASA7, 190 aas, 0 TMSs (D8V7I2) subunit ASA8, 89 aas, 1 TMS (D8V7I7)
Proteins: A0ZW40 - ATP synthase subunit alpha - Polytomella sp. Pringsheim 198.80; A0ZW41 - ATP synthase subunit beta - Polytomella sp. Pringsheim 198.80; Q4LDE7 - ATP synthase gamma chain, mitochondrial - Polytomella sp. Pringsheim 198.80; D7P7X6 - Mitochondrial ATP synthase subunit delta - Polytomella sp. Pringsheim 198.80; D8V7I1 - Mitochondrial ATP synthase subunit OSCP - Polytomella sp. Pringsheim 198.80; D7P6B9 - Mitochondrial ATP synthase subunit ASA2 - Polytomella sp. Pringsheim 198.80; D7P8N0 - Mitochondrial ATP synthase subunit ASA3 - Polytomella sp. Pringsheim 198.80; D7NIZ2 - Mitochondrial ATP synthase associated protein ASA4 - Polytomella sp. Pringsheim 198.80; D7P897 - Mitochondrial ATP synthase subunit ASA6 - Polytomella sp. Pringsheim 198.80 - 2 TMS; D8V7I2 - Mitochondrial ATP synthase associated protein ASA7 - Polytomella sp. Pringsheim 198.80; Q85JD5 - ATP synthase associated protein ASA1 - Polytomella sp. Pringsheim 198.80; D8V7I7 - Mitochondrial ATP synthase subunit ASA8 - Polytomella sp. Pringsheim 198.80 - 1 TMS; CBM40331.1 - mitochondrial F1F0 ATP synthase associated 14 kDa protein - Polytomella sp. Pringsheim 198.80; D7P7X5 - Mitochondrial ATP synthase subunit c - Polytomella sp. Pringsheim 198.80 - 2 TMS
Structures: 6RD4, 6RD6, 6RD9, 6RDA, 6RDB, 6RDC, 6RDD, 6RDE, 6RDF, 6RDG, 6RDH, 6RDI, 6RDJ, 6RDK, 6RDL, 6RDM, 6RDN, 6RDO, 6RDP, 6RDQ, 6RDR, 6RDS, 6RDT, 6RDU, 6RDV, 6RDW, 6RDX, 6RDY, 6RDZ, 6RE0, 6RE1, 6RE2, 6RE3, 6RE4, 6RE5, 6RE6, 6RE7, 6RE8, 6RE9, 6REA, 6REB, 6REC, 6RED, 6REE, 6REF, 6REP, 6RER, 6RES, 6RET, 6REU, 6F36, 6RD7, 6RD8, 6RD5

3.A.2.1.12  F-type ATPase lacking a δ-subunit, but having another subunit, AtpR of 104 aas and 3 TMSs that may replace the δ-subunit. Has a c-subunit that shows the expected residues that comprise a Na+ binding site, so it may be a Na+ exporting ATPase. It is in a family of similar ATPases that all lack δ-subunits and have been called N-ATPases (Na+-transporting) (Dibrova et al. 2010). They appear to be subject to horizontal transfer and represent a second type of F-type ATPase, the other transporting protons. They are found in a variety of bacteria and archaea (Dibrova et al. 2010). The AtpQ protein may be a Mg2+ channel.
Example: N-type ATPase of Methanosarcina barkeri AtpD, β-subunit, 474 aas AtpC, subunit, 139 aas AtpR, extra subunit; possibly replacing the δ-subunit; 104 aas and 3 TMSs AtpQ, the Mg2+ channel protein belonging to family 1.A.77.2 with 112 aas and 2 TMSs AtpB, subunit a, 229 aas AtpE, subunit c, 91 aas AtpF, subunit b, 413 aas AtpA. subunit α, 571 aas AtpG, subunit γ, 301 aas
Substrates: sodium(1+)
Proteins: Q467E9 - H(+)-transporting ATP synthase, subunit beta - Methanosarcina barkeri (strain Fusaro / DSM 804); Q467F0 - H(+)-transporting ATP synthase, subunit epsilon - Methanosarcina barkeri (strain Fusaro / DSM 804) - 1 TMS; Q467F1 - H(+)-transporting ATP synthase 1 - Methanosarcina barkeri (strain Fusaro / DSM 804) - 2 TMS; Q467F2 - Uncharacterized protein - Methanosarcina barkeri (strain Fusaro / DSM 804) - 2 TMS; Q467F3 - ATP synthase F0 subcomplex A subunit - Methanosarcina barkeri (strain Fusaro / DSM 804) - 5 TMS; Q467F4 - ATP synthase F0 subcomplex C subunit - Methanosarcina barkeri (strain Fusaro / DSM 804) - 2 TMS; Q467F5 - ATP synthase F0 subcomplex B subunit - Methanosarcina barkeri (strain Fusaro / DSM 804) - 1 TMS; Q467F6 - H(+)-transporting ATP synthase, subunit alpha - Methanosarcina barkeri (strain Fusaro / DSM 804) - 2 TMS; Q467F7 - H(+)-transporting ATP synthase, subunit gamma - Methanosarcina barkeri (strain Fusaro / DSM 804)

3.A.2.1.13  F-type ATPase/ATP synthase of T. brucei. The F1 domain has been studied and examined in 3-dimentions at low resolution, and in addition to the 5 usual subunits, it has an extra one, called p18 of 188 aas (UniProt acc # P0DPG4). p18 is present in three copies per complex. Suppression of expression of p18 affected in vitro growth of both the insect and infectious mammalian forms of T. brucei. It also reduced the levels of monomeric and multimeric F-ATPase complexes and diminished the in vivo hydrolytic activity of the enzyme (Gahura et al. 2018). The p18 subunit, identified only in the euglenozoa, associates with the external surface of each of the three α-subunits. Subunit p18 is a pentatricopeptide repeat (PPR) protein with three PPRs and appears to have no function in the catalytic mechanism of the enzyme (Montgomery et al. 2018). Inhibitors include furamidine (DB75), Pafuramidine (DB289), DB820 and DB829 (Meier et al. 2018). Another protein, subunit 9 of 118 aas may also play a role in its function.
Example: F1-part of the F-type ATP synthase of Trypanosoma brucei α, 584 aas, Q9GS23 β, 519 aas, Q9GPE9 γ, 305 aas, B0Z0F6 δ, 182 aas, P0DPG2 ε, 75 aas, P0DPG3 p18, 188 aas, P0PDPG4
Substrates: hydron
Proteins: Tb427.07.7420 (Q9GS23) - ATP synthase subunit alpha, mitochondrial - Trypanosoma brucei brucei - 1 TMS; Tb427.03.1380 (Q9GPE9) - ATP synthase subunit beta, mitochondrial - Trypanosoma brucei brucei - 1 TMS; B0Z0F6 - ATP synthase gamma subunit - Trypanosoma brucei; Tb427.06.4990 (P0DPG2) - ATP synthase subunit delta, mitochondrial - Trypanosoma brucei brucei; Tb427.10.5050 (P0DPG3) - ATP synthase subunit epsilon, mitochondrial - Trypanosoma brucei brucei - Mitochondrion; Tb427.05.1710 (P0DPG4) - ATP synthase subunit p18, mitochondrial - Trypanosoma brucei brucei - 1 TMS - Mitochondrion; Tb10.70.6340 (Q38C84) - ATPase subunit 9, putative - Trypanosoma brucei brucei (strain 927/4 GUTat10.1) - 3 TMS - Membrane / Multi-pass membrane protein

3.A.2.1.14  The H+-translocating ATP synthase, Atp(Unc)ABCDEFGH. The 3-D structure has been determined by cryo-EM (Guo et al. 2019). The position of subunit epsilon shows how it is able to inhibit ATP hydrolysis while allowing ATP synthesis. The architecture of the membrane region shows how the ATP synthase is able to perform the same core functions as the equivalent, but more complicated, mitochondrial complex. The structures reveal the path of transmembrane proton translocation and provide a model for understanding decades of biochemical analysis, interrogating the roles of specific residues in the enzyme (Guo et al. 2019).
Example: ATPase of Bacillus PS3 AtpA, UncA, α-subunit, 502 aas (P09219) AtpB, UncB, a-subunit, 238 aas; 5 TMSs (P09218) AtpC, UncC, ε-subunit, 132 aas (P07678) AtpD, UncD, β-subunit, 473 aas (P07677) AtpE, UncE, c-subunit, 72 aas; 2 TMSs (P00845) AtpF, UncF, b-subunit, 163 aas; 1 TMS (P09221) AtpG, UncG, γ-subunit, 286 aas (P09222) AtpH, UncH, δ-subunit, 179 aas (P09220)
Substrates: hydron
Proteins: atpA (P09219) - ATP synthase subunit alpha - Bacillus sp. (strain PS3) - Cell membrane / Peripheral membrane protein; atpB (P09218) - ATP synthase subunit a - Bacillus sp. (strain PS3) - 5 TMS - Cell membrane / Multi-pass membrane protein; atpC (P07678) - ATP synthase epsilon chain - Bacillus sp. (strain PS3); atpD (P07677) - ATP synthase subunit beta - Bacillus sp. (strain PS3) - Cell membrane / Peripheral membrane protein; atpE (P00845) - ATP synthase subunit c - Bacillus sp. (strain PS3) - 2 TMS; atpF (P09221) - ATP synthase subunit b - Bacillus sp. (strain PS3) - 1 TMS - Cell membrane / Single-pass membrane protein; atpG (P09222) - ATP synthase gamma chain - Bacillus sp. (strain PS3); atpH (P09220) - ATP synthase subunit delta - Bacillus sp. (strain PS3) - Cell membrane / Peripheral membrane protein
Structures: 1WU0, 6N2D, 6N2Y, 6N2Z, 6N30, 1SKY, 4XD7, 2E5Y

3.A.2.1.15  Reversible mitochondrial H+-transporting ATPase/ATP synthase or F-type ATPase with about 20 subunits. The 3-d structure is known (Kühlbrandt 2019). The rotatory movement of the ATP synthase might modify the mechanical properties of lipid bilayers and contribute to the formation and regulation of the membrane invaginations (Almendro-Vedia et al. 2021). Mutations in the α-subunit (MT-ATP6) are a frequent cause of adult-onset spinocerebellar ataxia (Nolte et al. 2021). The function of caveolin-1 (Cav-1) in MDA-MB-231 breast cancer cell migration and invasion involves ectopic ATP5B (Dong et al. 2021). Mitochondrial ATP synthase is a direct molecular target of chromium(III) to ameliorate hyperglycaemia stress (Wang et al. 2023). Kidney tubular mitochondrial ATP synthase dysfunction plays a role in maleic acid-induced acute kidney injury (Lin et al. 2024). The metabolic protein ATP5MF (subunit f) plays a crucial role in the non-BRCA1/2 mutation triple-negative breast cancer (TNBC) cells (Chen et al. 2024)
Example: ATP synthase of Homo sapiens [The subunits together with their various abbreiviations and UniProt accession numbers are provided below: 1. Subunit α, 553 aas, ATP1, ATP5F1A, ATP5A, ATP5A1 ATP5AL2, ATPM (P25705) 2. Subunit β, 520 aas, ATP2, ATPB5, ATP5F1B, ATPMB, ATP5B (P06576) 3. Subunit γ, 298 aas, ATP3, ATP5C, ATP5C1, ATP5CL1 (P36542) 4. Subunit δ, 168 aas, ATP16, ATPδ, ATP5F1D,ATP5D (P30049) 5. Subunit ε, 106 aas, ATPase inhibitor, ATP15, ATPε, ATP5IF1, ATPI, ATPIF1, Inh1 (Q9UII2) 6. OSCP, 213 aas, ATP5, ATP5O, ATPO (P48047) 7. Subunit a, 226 aas, MT-ATP6, ATP6, ATPASE6, MTATP6 (P00846) 8. Subunit b, 256 aas, ATP5F1 ATP5PB, (P24539) 9. Subunit c1, 136 aas, ATP5MC1 (P05496) 10. Subunit c2, 141 aas, ATP5MC2 (Q06055) 11. Subunit c3, 142 aas, ATPS5MC3 (P48201) 12. Subunit d, 173 aas, ATP5H, ATP5PD (O75947) 13. Subunit e, 69 aas, ATP5I, ATP5K, ATP5ME (P56385) 14. Subunit f, 95 aas, ATP5J2. ATP5MF, ATP5JL (P56134) 15. Subunit g, 103 aas, ATP5L, ATP5L2, ATP5MG (O75964) 16. Subunit 8, 68 aas, MT-ATP8, ATPASE8, MAATP8 (P03928) 17. Subunit h, 108 aas, factor 6, ATP5J, SATP5J, ATPM, ATP5A (P18859)]
Substrates: hydron
Proteins: ATP5F1A (P25705) - ATP synthase F(1) complex subunit alpha, mitochondrial - Homo sapiens (Human); ATP5F1B (P06576) - ATP synthase F(1) complex subunit beta, mitochondrial - Homo sapiens (Human) - 1 TMS - Mitochondrion inner membrane / Peripheral membrane protein / Matrix side; ATP5F1C (P36542) - ATP synthase F(1) complex subunit gamma, mitochondrial - Homo sapiens (Human); ATP5F1D (P30049) - ATP synthase F(1) complex subunit delta, mitochondrial - Homo sapiens (Human); ATP5IF1 (Q9UII2) - ATPase inhibitor, mitochondrial - Homo sapiens (Human); ATP5PO (P48047) - ATP synthase peripheral stalk subunit OSCP, mitochondrial - Homo sapiens (Human) - Mitochondrion; MT-ATP6 (P00846) - ATP synthase F(0) complex subunit a - Homo sapiens (Human) - 6 TMS - Mitochondrion inner membrane / Multi-pass membrane protein; ATP5PB (P24539) - ATP synthase peripheral stalk subunit b, mitochondrial - Homo sapiens (Human) - 2 TMS; ATP5MC1 (P05496) - ATP synthase F(0) complex subunit C1, mitochondrial - Homo sapiens (Human) - 2 TMS - Mitochondrion membrane / Multi-pass membrane protein; ATP5MC2 (Q06055) - ATP synthase F(0) complex subunit C2, mitochondrial - Homo sapiens (Human) - 2 TMS; ATP5MC3 (P48201) - ATP synthase F(0) complex subunit C3, mitochondrial - Homo sapiens (Human) - 2 TMS - Mitochondrion membrane / Multi-pass membrane protein; ATP5PD (O75947) - ATP synthase peripheral stalk subunit d, mitochondrial - Homo sapiens (Human); ATP5ME (P56385) - ATP synthase F(0) complex subunit e, mitochondrial - Homo sapiens (Human) - 1 TMS - Mitochondrion; ATP5MF (P56134) - ATP synthase F(0) complex subunit f, mitochondrial - Homo sapiens (Human) - 2 TMS; ATP5MG (O75964) - ATP synthase F(0) complex subunit g, mitochondrial - Homo sapiens (Human) - Mitochondrion; MT-ATP8 (P03928) - ATP synthase F(0) complex subunit 8 - Homo sapiens (Human) - 1 TMS; ATP5PF (P18859) - ATP synthase peripheral stalk subunit F6, mitochondrial - Homo sapiens (Human)

3.A.2.1.16  Mitochondrial F-type ATPase of Plasmodium falciparum with 10 subunits: α (O96252, 551 aas), β (Q8I0V2, 535 aas), γ (Q8I6T7, 311 aas), δ (Q8IHP4, 154 aas), ε (Q8IBU5, 71 aas), OSCP (Q8IEL5, 253 aas), F0a (Q8IBR0, 179 aas), F0b (Q8IIB2, 496 aas), F0c (C0H4L0, 166 aas), F0d (O77349, 609 aas). The integral membrane subunits, a, b, c, and d, are as described in Wunderlich 2022 and in Uniprot but are very distantly related to the equivalent subunits in other F-type ATPases..
Example: F-type ATPase of Plasmodium falciparum
Substrates: hydron
Proteins: PF3D7_0217100 (O96252) - ATP synthase subunit alpha - Plasmodium falciparum (isolate 3D7); PF3D7_1235700 (Q8I0V2) - ATP synthase subunit beta - Plasmodium falciparum (isolate 3D7); PF3D7_1311300 (Q8I6T7) - ATP synthase subunit gamma - Plasmodium falciparum (isolate 3D7); PF3D7_1147700 (Q8IHP4) - ATP synthase subunit delta, mitochondrial, putative - Plasmodium falciparum (isolate 3D7); PF3D7_0715500 (Q8IBU5) - ATP synthase subunit epsilon, mitochondrial, putative - Plasmodium falciparum (isolate 3D7); OSCP (Q8IEL5) - ATP synthase subunit O, mitochondrial, putative - Plasmodium falciparum (isolate 3D7); PF3D7_0719100 (Q8IBR0) - ATP synthase F0 subunit a-like protein, putative - Plasmodium falciparum (isolate 3D7) - 3 TMS; ICAP2 (Q8IIB2) - ATP synthase F0 subunit b-like protein, putative - Plasmodium falciparum (isolate 3D7) - 2 TMS; PF3D7_0705900 (C0H4L0) - ATP synthase subunit C, putative - Plasmodium falciparum (isolate 3D7) - 2 TMS - Membrane / Multi-pass membrane protein; PF3D7_0311800 (O77349) - ATP synthase F0 subunit d-like protein, putative - Plasmodium falciparum (isolate 3D7)

3.A.2.2.1  H+-translocating V-type ATPase. The 3-D structure is known (Lau and Rubinstein, 2012). More recently, Zhou and Sazanov 2019 solved cryo-EM structures of the intact Thermus thermophilus V/A-ATPase in three rotational states with two substates. These structures indicate substantial flexibility between V1 and Vo in a working enzyme, which results from mechanical competition between central shaft rotation and resistance from the peripheral stalks.
Example: V-type ATPase of Thermus thermophilus [Bacteria]
Substrates: hydron
Proteins: atpD (O87880) - V-type ATP synthase subunit D - Thermus thermophilus (strain ATCC 27634 / DSM 579 / HB8) - Cell inner membrane / Peripheral membrane protein; P74898 - VAPC-THERM - Thermus thermophilus - 1 TMS - Cell inner membrane / Peripheral membrane protein; P74899 - VATI-THERM - Thermus thermophilus - 8 TMS - Cell inner membrane / Peripheral membrane protein; P74900 - VATL-THERM - Thermus thermophilus - 3 TMS - Cell inner membrane / Peripheral membrane protein; atpE (P74901) - V-type ATP synthase subunit E - Thermus thermophilus (strain ATCC 27634 / DSM 579 / HB8) - Cell inner membrane / Peripheral membrane protein; atpC (P74902) - V-type ATP synthase subunit C - Thermus thermophilus (strain ATCC 27634 / DSM 579 / HB8) - Cell inner membrane / Peripheral membrane protein; atpF (P74903) - V-type ATP synthase subunit F - Thermus thermophilus (strain ATCC 27634 / DSM 579 / HB8) - Cell inner membrane / Peripheral membrane protein; atpA (Q56403) - V-type ATP synthase alpha chain - Thermus thermophilus (strain ATCC 27634 / DSM 579 / HB8); atpB (Q56404) - V-type ATP synthase beta chain - Thermus thermophilus (strain ATCC 27634 / DSM 579 / HB8); Q72J68 - V-type sodium ATP synthase subunit K Homolog - Thermus thermophilus (strain HB27 / ATCC BAA-163 / DSM 7039) - 3 TMS
Structures: 3A5C, 3A5D, 3K5B, 1R5Z, 1V9M, 2D00, 3J0J, 3W3A, 3V6I, 5gar, 5GAR, 5GAS, 5TSJ, 5Y5X, 5Y5Y, 5Y5Z, 5Y60, 6LY8, 6QUM, 6R0W, 6R0Y, 6R0Z, 6R10, 6LY9, 3GQB
PMIDs: 10788522
Pfam: PF01813, PF01496, PF00137, PF01991, PF01992, PF01990